Pentachlorophenol
Homo sapiens, Comparative Toxicogenomics Database, MeSH D010416

Pentachlorophenol results in increased expression of mRNA:
- CCL2, CCR2, CXCL5, CXCR2, HMGB1, IL17A, IL17F, IL18, IL1B, MAPK1, MAPK3, ST13, STAT3, TLR4, TIPE3 (PMID 35550411)
- CCL3, DNAJB4, ERCC3, ERCC4, HSP90AA1, IL21, LTBR, POR, RAD23A, TRADD, UGT1A10, XRCC4 (PMID 18486366)
- ATF3, CXCL8 (PMID 27965148)
- GPAT3 (PMID 26198647)
- IL6 (PMID 31542660)

Pentachlorophenol results in decreased expression of mRNA:
- CYP11A1, CYP17A1, CYP19A1, HSD17B4, HSD3B1, STAR (PMID 21296122)
- CCR5, XCL2 (PMID 18486366)
- PIAS3 (PMID 35550411)

Pentachlorophenol results in decreased activity of protein:
- SULT1A1, SULT1A3, SULT1B1, SULT1E1 (PMID 39855580)
- NAT1, NAT2 (PMID 29596660)
- CASP3 (PMID 19766705)
- PGR (PMID 17304841)

Pentachlorophenol results in increased expression of protein:
- HSPA1A, RELA, STAT3, TLR4 (PMID 35550411)
- CYP2B6, CYP3A4 (PMID 15548381)
- CYP1A1 (PMID 12724925)
- CYP3A7 (PMID 8812189)

Pentachlorophenol results in increased secretion of protein:
- CCL2, CCL5, CXCL8, IL6, TNF (PMID 35550411)
- IL1B (PMID 27592000)

Pentachlorophenol results in decreased expression of protein:
- CSE1L (PMID 11064002)
- NFKBIA (PMID 35550411)
- SERPINA7 (PMID 19750101)

Pentachlorophenol results in increased activity of protein:
- CASP3 (PMID 30905860)
- CYP1A1 (PMID 8812189)

Pentachlorophenol affects the expression of protein:
- FOS, TP53 (PMID 12724925)

Pentachlorophenol affects the expression of mRNA:
- NLRP10, NLRP12 (PMID 35550411)

Pentachlorophenol binds to protein:
- ESR1 (PMID 15081572)

Pentachlorophenol results in increased expression of protein modified form:
- RELA (PMID 35550411)

Pentachlorophenol affects the activity of protein:
- TP53 (PMID 35435491)

Interactions in context:
- Pentachlorophenol inhibits the reaction [ADH1C protein results in increased metabolism of Ethanol] (PMID 19822198)
- Pentachlorophenol inhibits the reaction [ADH4 protein results in increased metabolism of Ethanol] (PMID 19822198)
- Pentachlorophenol inhibits the reaction [ADH5 protein results in increased metabolism of 1-Octanol] (PMID 19822198)
- Pentachlorophenol inhibits the reaction [ADH7 protein results in increased metabolism of Ethanol] (PMID 19822198)
- Acetylcysteine inhibits the reaction [[Pentachlorophenol co-treated with copper-1,10-phenanthroline] results in increased activity of CASP3 protein] (PMID 30590774)
- [Pentachlorophenol co-treated with copper-1,10-phenanthroline] results in increased activity of CASP3 protein (PMID 30590774)
- XIAP protein inhibits the reaction [[Pentachlorophenol co-treated with copper-1,10-phenanthroline] results in increased activity of CASP3 protein] (PMID 30590774)
- [Pentachlorophenol co-treated with copper-1,10-phenanthroline] results in increased activity of CASP9 protein (PMID 30590774)
- XIAP protein inhibits the reaction [[Pentachlorophenol co-treated with copper-1,10-phenanthroline] results in increased activity of CASP9 protein] (PMID 30590774)
- HMGB1 protein promotes the reaction [Pentachlorophenol results in increased expression of CCL2 mRNA] (PMID 35550411)
- HSPA1A protein promotes the reaction [Pentachlorophenol results in increased expression of CCL2 mRNA] (PMID 35550411)
- Pentachlorophenol inhibits the reaction [CGB3 protein results in increased abundance of Estradiol] (PMID 19368227)
- Pentachlorophenol inhibits the reaction [CGB3 protein results in increased abundance of Progesterone] (PMID 19368227)
- Pentachlorophenol inhibits the reaction [CGB3 protein results in increased abundance of Testosterone] (PMID 19368227)
- HMGB1 protein promotes the reaction [Pentachlorophenol results in increased expression of CXCL5 mRNA] (PMID 35550411)
- HSPA1A protein promotes the reaction [Pentachlorophenol results in increased expression of CXCL5 mRNA] (PMID 35550411)
- CYP2E1 protein results in increased oxidation of Pentachlorophenol (PMID 7747284)
- Pentachlorophenol inhibits the reaction [[[SULT1A1 protein co-treated with CYP2E1 protein] results in increased susceptibility to 1-hydroxymethylpyrene] which results in increased mutagenesis of HPRT1 gene] (PMID 25243916)
- Pentachlorophenol inhibits the reaction [[[SULT1A1 protein co-treated with CYP2E1 protein] results in increased susceptibility to 1-methylpyrene] which results in increased mutagenesis of HPRT1 gene] (PMID 25243916)
- Pentachlorophenol affects the expression of and affects the phosphorylation of EIF4B protein (PMID 36372856)
- Pentachlorophenol binds to and results in decreased activity of ESR1 protein (PMID 16626760)
- Pentachlorophenol inhibits the reaction [Estradiol binds to ESR1 protein] (PMID 15081572)
- HMGB1 protein promotes the reaction [Pentachlorophenol results in increased expression of IL1B mRNA] (PMID 35550411)
- HMGB1 protein promotes the reaction [Pentachlorophenol results in increased expression of STAT3 mRNA] (PMID 35550411)
- Pentachlorophenol results in increased secretion of and results in decreased expression of HMGB1 protein (PMID 35550411)
- [Pentachlorophenol co-treated with copper-1,10-phenanthroline] results in decreased expression of HMOX1 mRNA (PMID 30590774)
- XIAP protein inhibits the reaction [[Pentachlorophenol co-treated with copper-1,10-phenanthroline] results in decreased expression of HMOX1 mRNA] (PMID 30590774)
- [Pentachlorophenol results in increased abundance of and results in increased activity of Chloranil] which results in decreased activity of HSD3B1 protein (PMID 38555059)
- HSPA1A protein promotes the reaction [Pentachlorophenol results in increased expression of IL1B mRNA] (PMID 35550411)
- HSPA1A protein promotes the reaction [Pentachlorophenol results in increased expression of STAT3 mRNA] (PMID 35550411)
- Pentachlorophenol results in increased secretion of and results in increased expression of HSPA1A protein (PMID 35550411)
- 2-(2-amino-3-methoxyphenyl)-4H-1-benzopyran-4-one inhibits the reaction [Pentachlorophenol results in increased secretion of IL1B protein] (PMID 27592000)
- 4-(4-fluorophenyl)-2-(4-hydroxyphenyl)-5-(4-pyridyl)imidazole inhibits the reaction [Pentachlorophenol results in increased secretion of IL1B protein] (PMID 27592000)
- ethyl 6-(N-(2-chloro-4-fluorophenyl)sulfamoyl)cyclohex-1-ene-1-carboxylate inhibits the reaction [Pentachlorophenol results in increased expression of and results in increased secretion of IL1B protein] (PMID 39914831)
- Pentachlorophenol results in increased expression of and results in increased secretion of IL1B protein (PMID 39914831)
- 2-(2-amino-3-methoxyphenyl)-4H-1-benzopyran-4-one inhibits the reaction [Pentachlorophenol results in increased expression of and results in increased secretion of IL6 protein] (PMID 31542660)
- 4-(4-fluorophenyl)-2-(4-hydroxyphenyl)-5-(4-pyridyl)imidazole inhibits the reaction [Pentachlorophenol results in increased expression of and results in increased secretion of IL6 protein] (PMID 31542660)
- 5-(3-(4-(4-benzylpiperazin-1-yl)-N-(4-phenylthiazol-2-yl))propanamide inhibits the reaction [Pentachlorophenol results in increased expression of and results in increased secretion of IL6 protein] (PMID 39914831)
- ethyl 6-(N-(2-chloro-4-fluorophenyl)sulfamoyl)cyclohex-1-ene-1-carboxylate inhibits the reaction [Pentachlorophenol results in increased expression of and results in increased secretion of IL6 protein] (PMID 39914831)
- Pentachlorophenol results in increased expression of and results in increased secretion of IL6 protein (PMID 31542660, 39914831)
- [Pentachlorophenol co-treated with copper-1,10-phenanthroline] results in decreased expression of MAPK1 protein modified form (PMID 30590774)
- [Pentachlorophenol co-treated with copper-1,10-phenanthroline] results in decreased expression of MAPK3 protein modified form (PMID 30590774)
- Pentachlorophenol inhibits the reaction [NAT1 protein results in increased acetylation of 4-Aminobenzoic Acid] (PMID 11470991)
- [Pentachlorophenol co-treated with copper-1,10-phenanthroline] results in decreased expression of NQO1 mRNA (PMID 30590774)
- XIAP protein inhibits the reaction [[Pentachlorophenol co-treated with copper-1,10-phenanthroline] results in decreased expression of NQO1 mRNA] (PMID 30590774)
- Pentachlorophenol affects the expression of and affects the phosphorylation of RPS6 protein (PMID 36372856)
- Pentachlorophenol inhibits the reaction [Dihydrotestosterone binds to SHBG protein] (PMID 9171990)
- Pentachlorophenol inhibits the reaction [SLC22A11 protein results in increased uptake of Thyroxine] (PMID 38761188)
- Pentachlorophenol inhibits the reaction [[Estradiol co-treated with Phosphoadenosine Phosphosulfate] results in increased activity of SULT1A1 protein] (PMID 16601080)
- Pentachlorophenol inhibits the reaction [SULT1A1 protein binds to 4-nitrophenol] (PMID 39855580)
- Pentachlorophenol inhibits the reaction [SULT1B1 protein binds to 4-nitrophenol] (PMID 39855580)
- Pentachlorophenol inhibits the reaction [Thyroxine binds to TTR protein] (PMID 31077750)
- [Pentachlorophenol co-treated with copper-1,10-phenanthroline] results in decreased expression of XIAP protein (PMID 30590774)

Effects on cell and tissue processes:
- Pentachlorophenol inhibits the reaction [Testosterone results in increased androgen receptor signaling pathway] (PMID 19368227)
- Pentachlorophenol results in increased apoptotic process, in Neurons, Cell Line, Tumor (PMID 30905860)
- Pentachlorophenol results in decreased cell population proliferation, in Neurons, Cell Line, Tumor (PMID 30905860)
- Pentachlorophenol inhibits the reaction [1-hydroxymethylpyrene results in decreased cellular metabolic process], in Liver, Cell Line, Tumor (PMID 33057863)
- [Pentachlorophenol co-treated with copper-1,10-phenanthroline] results in increased copper ion import across plasma membrane, in Hepatocytes, Cell Line (PMID 30590774)
- [Pentachlorophenol co-treated with copper-1,10-phenanthroline] results in increased copper ion import across plasma membrane, in Hep G2 Cells (PMID 30590774)
- Pentachlorophenol inhibits the reaction [aristolochic acid I metabolite results in increased DNA modification], in Kidney Tubules, Proximal, Cell Line (PMID 27207664)
- Pentachlorophenol inhibits the reaction [aristolochic acid I results in increased DNA modification], in Kidney Tubules, Proximal, Cell Line (PMID 27207664)
- Pentachlorophenol results in increased glutathione biosynthetic process, in Neurons, Cell Line, Tumor (PMID 30905860)
- [Pentachlorophenol results in increased glutathione biosynthetic process] which results in increased abundance of Glutathione, in Neurons, Cell Line, Tumor (PMID 30905860)
- Pentachlorophenol inhibits the reaction [1-hydroxymethylpyrene results in increased micronucleus organization], in Liver, Cell Line, Tumor (PMID 33057863)
- [Pentachlorophenol results in increased negative regulation of mitotic cell cycle] which results in increased mitotic G1 phase, in Neurons, Cell Line, Tumor (PMID 30905860)
- [Pentachlorophenol results in increased negative regulation of mitotic cell cycle] which results in decreased mitotic S phase, in Neurons, Cell Line, Tumor (PMID 30905860)
- Pentachlorophenol results in increased negative regulation of interleukin-6 production, in Killer Cells, Natural (PMID 31542660)
- Pentachlorophenol results in increased negative regulation of mitotic cell cycle, in Neurons, Cell Line, Tumor (PMID 30905860)
- Pentachlorophenol inhibits the reaction [CGB3 protein results in increased ovulation from ovarian follicle], in Ovarian Follicle (PMID 19368227)
- Acetylcysteine inhibits the reaction [[Pentachlorophenol co-treated with copper-1,10-phenanthroline] results in increased positive regulation of apoptotic process], in Hep G2 Cells (PMID 30590774)
- Acetylcysteine inhibits the reaction [[Pentachlorophenol co-treated with copper-1,10-phenanthroline] results in increased positive regulation of apoptotic process], in Hepatocytes, Cell Line (PMID 30590774)
- [Pentachlorophenol co-treated with copper-1,10-phenanthroline] results in increased positive regulation of apoptotic process, in Hepatocytes, Cell Line (PMID 30590774)
- [Pentachlorophenol co-treated with copper-1,10-phenanthroline] results in increased positive regulation of apoptotic process, in Hep G2 Cells (PMID 30590774)
- XIAP protein inhibits the reaction [[Pentachlorophenol co-treated with copper-1,10-phenanthroline] results in increased positive regulation of apoptotic process], in Hep G2 Cells (PMID 30590774)
- Pentachlorophenol inhibits the reaction [aristolochic acid I metabolite results in increased positive regulation of cell death], in Kidney Tubules, Proximal, Cell Line (PMID 27207664)
- Pentachlorophenol inhibits the reaction [[aristolochic acid I metabolite results in increased positive regulation of cell death] which results in decreased abundance of Adenosine Triphosphate], in Kidney Tubules, Proximal, Cell Line (PMID 27207664)
- Pentachlorophenol inhibits the reaction [aristolochic acid I results in increased positive regulation of cell death], in Kidney Tubules, Proximal, Cell Line (PMID 27207664)
- Pentachlorophenol inhibits the reaction [[aristolochic acid I results in increased positive regulation of cell death] which results in decreased abundance of Adenosine Triphosphate], in Kidney Tubules, Proximal, Cell Line (PMID 27207664)
- Acetylcysteine inhibits the reaction [[Pentachlorophenol co-treated with copper-1,10-phenanthroline] results in increased positive regulation of cysteine-type endopeptidase activity involved in apoptotic signaling pathway], in Hepatocytes, Cell Line (PMID 30590774)
- [Pentachlorophenol co-treated with copper-1,10-phenanthroline] results in increased positive regulation of cysteine-type endopeptidase activity involved in apoptotic signaling pathway, in Hep G2 Cells (PMID 30590774)
- XIAP protein inhibits the reaction [[Pentachlorophenol co-treated with copper-1,10-phenanthroline] results in increased positive regulation of cysteine-type endopeptidase activity involved in apoptotic signaling pathway], in Hep G2 Cells (PMID 30590774)
- Pentachlorophenol results in increased positive regulation of interleukin-6 production, in Leukocytes, Mononuclear (PMID 31542660)
- Pentachlorophenol results in increased positive regulation of interleukin-6 production, in Lymphocytes (PMID 31542660)
- Pentachlorophenol inhibits the reaction [Estradiol results in increased positive regulation of intracellular estrogen receptor signaling pathway] (PMID 19368227)
- [Pentachlorophenol co-treated with copper-1,10-phenanthroline] affects positive regulation of reactive oxygen species biosynthetic process, in Hepatocytes, Cell Line (PMID 30590774)
- [Pentachlorophenol co-treated with copper-1,10-phenanthroline] affects positive regulation of reactive oxygen species biosynthetic process, in Hep G2 Cells (PMID 30590774)
- XIAP protein inhibits the reaction [[Pentachlorophenol co-treated with copper-1,10-phenanthroline] affects positive regulation of reactive oxygen species biosynthetic process], in Hep G2 Cells (PMID 30590774)
- Pentachlorophenol results in increased reactive oxygen species biosynthetic process, in Neurons, Cell Line, Tumor (PMID 30905860)
- Acetylcysteine inhibits the reaction [[Pentachlorophenol co-treated with copper-1,10-phenanthroline] affects regulation of mitochondrial membrane potential], in Hepatocytes, Cell Line (PMID 30590774)
- Acetylcysteine inhibits the reaction [[Pentachlorophenol co-treated with copper-1,10-phenanthroline] affects regulation of mitochondrial membrane potential], in Hep G2 Cells (PMID 30590774)
- Pentachlorophenol affects regulation of mitochondrial membrane potential, in Neurons, Cell Line, Tumor, Mitochondria (PMID 30905860)
- [Pentachlorophenol co-treated with copper-1,10-phenanthroline] affects regulation of mitochondrial membrane potential, in Hepatocytes, Cell Line (PMID 30590774)
- [Pentachlorophenol co-treated with copper-1,10-phenanthroline] affects regulation of mitochondrial membrane potential, in Hep G2 Cells (PMID 30590774)
- Pentachlorophenol affects thyroid hormone metabolic process, in Serum (PMID 19750101)
